A drug

Properties
- Component: Norgestrel, Ethinylestradiol

Efficacy
- Contraceptive, Menstruation disorder agent

Metabolism
- Enzyme: CYP3A4, CYP2C9, CYP2C19

Class
- Metabolizing enzyme substrate
- DG01642  CYP2C9 substrate
- DG01639  CYP2C19 substrate
- DG01633  CYP3A/CYP3A4 substrate
- DG02913  CYP3A4 substrate

The drug described above: Norgestrel and ethinylestradiol tablets (JP19)
KEGG drug D04463
Also called: Low-ogestrel (TN); Planovar (TN)

Classification
- Anatomical Therapeutic Chemical (ATC) classification > G GENITO URINARY SYSTEM AND SEX HORMONES > G03 SEX HORMONES AND MODULATORS OF THE GENITAL SYSTEM > G03A HORMONAL CONTRACEPTIVES FOR SYSTEMIC USE > G03AA Progestogens and estrogens, fixed combinations > G03AA06 Norgestrel and ethinylestradiol
- Anatomical Therapeutic Chemical (ATC) classification > G GENITO URINARY SYSTEM AND SEX HORMONES > G03 SEX HORMONES AND MODULATORS OF THE GENITAL SYSTEM > G03F PROGESTOGENS AND ESTROGENS IN COMBINATION > G03FA Progestogens and estrogens, fixed combinations > G03FA10 Norgestrel and estrogen
- Anatomical Therapeutic Chemical (ATC) classification > G GENITO URINARY SYSTEM AND SEX HORMONES > G03 SEX HORMONES AND MODULATORS OF THE GENITAL SYSTEM > G03F PROGESTOGENS AND ESTROGENS IN COMBINATION > G03FB Progestogens and estrogens, sequential preparations > G03FB01 Norgestrel and estrogen
- Therapeutic category of drugs in Japan > 2  Agents affecting individual organs > 24  Hormones > 248  Mixed hormone preparations > 2482  Estrogens and progestins
- Drug groups > Metabolizing enzyme substrate > DG01642  CYP2C9 substrate
- Drug groups > Metabolizing enzyme substrate > DG01639  CYP2C19 substrate
- Drug groups > Metabolizing enzyme substrate > DG01633  CYP3A/CYP3A4 substrate > DG02913  CYP3A4 substrate
- Drugs listed in the Japanese Pharmacopoeia > Chemicals
- Drug metabolizing enzymes and transporters [br08309.html] > Drug metabolizing enzymes

Comment
- Combination of estrogen and progestin
- Ethinylestradiol is a substrate for CYP3A4, CYP2C9 and CYP2C19.
- Therapeutic category: 2482
- ATC code: G03AA06 G03FA10 G03FB01
- Product: D04463<JP/US>

Cross-references
- PubChem: 17398116
- » Japanese version   » Back
